5-epi-Valiolone <=> Valienone + H2O
KEGG reaction R11233

## Equation
5-epi-Valiolone <=> Valienone + H2O

## Compounds
* H2O (C00001, H2O)
* 5-epi-Valiolone (C17694, C7H12O6)
* Valienone (C17696, C7H10O5)

## Substrate-product pairs
* 5-epi-Valiolone / Valienone (RC03398)

## Pathways
* Acarbose and validamycin biosynthesis (map00525)
* Metabolic pathways (map01100)
* Biosynthesis of secondary metabolites (map01110)

## Modules
* Validamycin A biosynthesis, sedoheptulopyranose-7P => validamycin A (M00815)

## Enzymes
* (EC 4.2.1.-)

## Orthologs
* 5-epi-valiolone dehydratase (valK, K20432)
